An improved method in fabrication of smart dual-responsive nanogels for controlled release of doxorubicin and curcumin in HT-29 colon cancer cells
An improved method in fabrication of smart dual-responsive nanogels for controlled release of doxorubicin and curcumin in HT-29 colon cancer cells. Fatemeh Abedi, et al. J Nanobiotechnology. 2021;19:18. PMC7797119, F1a

Fabrication pathway and functional groups characterization of nanocarriers. a synthetic steps of P(NIPAAm-co-DMAEMA) through free-radical polymerization followed by modified emulsification method. b FT-IR spectrum of P(NIPAAm-co-DMAEMA). c 1H NMR spectra of P(PNIPAAm-co-DMAEMA) in d6-DMSO using a Bruker AVANCE III 400 MHz NMR spectrometer at 298 K. Polymerization conditions were 3.8 g PNIPAAm, 0.335 g DMAEMA and TEGDMA (2% w/w) as a crosslinker at 70 °C in H2O for 12 h. The solvent peak was at 2.5 ppm and the water peak was at 3.35 ppm. They are represented with the asterisk symbol (*)
